Category: serotonin 7tm a
Organism: Homo sapiens
Source: HPMR, functional category of intercellular communication
Parent category: receptor

Members (14):
1. GPR119, GPR26, GPR78, HTR1A, HTR1B, HTR1E, HTR1F, HTR2A, HTR2B, HTR2C, HTR4, HTR5A, HTR6, HTR7